Relations of Homo sapiens BRCA2 in Comparative Toxicogenomics Database, through Pathway Commons
This database curates links between chemicals and genes. Its gene-to-gene pairs are inferred by rule, often only because both genes are linked to the same chemical, so the cited papers may not show a direct effect.

BRCA2 changes the state of CASP7 [PMID 20435105]; CASP9 [PMID 20435105]; PARP1 [PMID 20435105, 25642960, 25642963, 25643323, 29133916, 34616022]; RPA2 [PMID 28211448].
BRCA2 controls expression of H2AX [PMID 28211448]; TP53BP1 [PMID 28211448].
BRCA2 has its expression controlled by CYP3A4 [PMID 33884520]; MYC [PMID 25933419].
BRCA2 has its state changed by AQP7 [PMID 11972053, 32406909]; AQP9 [PMID 11972053, 19341753, 32406909]; AS3MT [PMID 28537708, 32406909]; CTSL [PMID 23968587, 32406909]; GSTO1 [PMID 16930657, 32406909]; PNP [PMID 12928150, 19248796, 32406909]; SLCO1B1 [PMID 16479312, 32406909].
BRCA2 is affected by (-)-demecolcine [PMID 23649840]; (-)-epigallocatechin 3-gallate [PMID 22079256]; (S)-naringenin [PMID 36235125]; 17beta-estradiol [PMID 19167446]; 17beta-hydroxy-17-methylestra-4,9,11-trien-3-one [PMID 17010196]; 2,3,7,8-tetrachlorodibenzodioxine [PMID 21570461, 22574217]; 2-palmitoylglycerol [PMID 37199045]; 4-hydroxyphenyl retinamide [PMID 16570282]; Arsenic Trioxide [PMID 20471514, 25913414]; Benzo[ghi]perylene [PMID 31518672]; Dasatinib [PMID 20579391]; Decamethylcyclopentasiloxane [PMID 27601420]; Delta(9)-tetrahydrocannabinol [PMID 29691375]; Enterolactone [PMID 19167446]; Gold [PMID 28433809, 36057382]; KU-55933 [PMID 29705383]; Lasiocarpine [PMID 32234424]; N(alpha)-methyl-L-tryptophan [PMID 31054353]; N,N,N',N'-tetrakis(2-pyridylmethyl)ethylenediamine [PMID 33645215]; N-methyl-N'-nitro-N-nitrosoguanidine [PMID 12634122]; Resveratrol [PMID 15149879, 19167446, 23557933, 25667456, 33775663]; S-(1,2-dichlorovinyl)-L-cysteine [PMID 35811015]; Zinc deficiency [PMID 18356318]; aflatoxin B1 [PMID 20106945]; all-trans-retinoic acid [PMID 15498508, 33167477].
BRCA2 is affected by arsenite(3-) [PMID 32406909]; azathioprine [PMID 22623647]; benzene [PMID 16188086]; benzo[a]pyrene [PMID 27901495, 28461126, 32234424]; benzo[a]pyrene diol epoxide I [PMID 20382639]; benzophenanthridine [PMID 23117580]; bisphenol A [PMID 22576693, 25933419, 32156529, 36235125, 36982678]; bortezomib [PMID 21917757, 25913414]; butanal [PMID 26079696]; cadmium dichloride [PMID 12160620, 26472689]; caffeine [PMID 35688186]; calcitriol [PMID 21592394]; camptothecin [PMID 10344722]; cannabidiol [PMID 32992648, 36519830]; chromium(6+) [PMID 27449664]; cisplatin [PMID 27594783, 30871063]; copper(II) oxide [PMID 32285662]; coumestrol [PMID 19167446]; cycloheximide [PMID 10344722]; cyclosporin A [PMID 20106945, 21632981, 25562108]; cylindrospermopsin [PMID 23726867]; cytarabine [PMID 19194470]; dioxygen [PMID 26516004, 32992648]; disodium selenite [PMID 10344722]; doxorubicin [PMID 10344722, 30031762].
BRCA2 is affected by endosulfan [PMID 29705383, 30090376]; folic acid [PMID 21867686]; genistein [PMID 16434996]; geraniol [PMID 27683099]; glycidyl methacrylate [PMID 36641056]; hexamethylcyclotrisiloxane [PMID 27601420]; indole-3-methanol [PMID 16434996]; iron dichloride [PMID 35984750]; lipopolysaccharide [PMID 35811015]; lucanthone [PMID 21148553]; methyl methanesulfonate [PMID 23649840]; methylmercury chloride [PMID 28001369]; nitrogen mustard [PMID 10344722, 27342729]; octamethylcyclotetrasiloxane [PMID 27601420]; ozone [PMID 32992648]; paracetamol [PMID 22230336, 33387578]; phenethyl isothiocyanate [PMID 26678675]; poly(ethylene imine) [PMID 28433809]; potassium chromate [PMID 22079256]; quercetin [PMID 15309432, 25862958, 36982678]; rotenone [PMID 18191903]; sodium arsenite [PMID 12760830, 29301061]; succimer [PMID 26378955]; sunitinib [PMID 31533062]; tamibarotene [PMID 15498508].
BRCA2 is affected by testosterone [PMID 21592394]; thapsigargin [PMID 16434996]; thimerosal [PMID 27188386]; trichostatin A [PMID 23770000]; tunicamycin [PMID 16434996]; valproic acid [PMID 23179753, 24913804, 25979313, 27188386]; vorinostat [PMID 27188386]; zoledronic acid [PMID 20977926].
BRCA2 is in a complex with G3BP1.